D1Pas1 (MGI:MGI:91842)
GO-CAM causal activity model. Organism: Mus musculus.

Annotated activities:
- D1Pas1 acts causally upstream of or within pachytene [mutant phenotype: PMID 27473657]
- D1Pas1 acts causally upstream of or within spermatogenesis [mutant phenotype: PMID 27473657]